OptFlux repository model iWV1314: Pentaketide melanin biosynthesis (DHN)
Organism: an organism that the file does not name
6 reactions and 1 gene.

1. Heptaketide synthase (r1885)
   malonyl-CoA_C24H38N7O19P3S + acetyl-CoA_C23H38N7O17P3S -> naphthalene-1,3,6,8-tetrol_C10H8O4  (cytosol)

2. Tetrahydroxynaphthalene reductase (r1886), EC 1.1.1.252
   naphthalene-1,3,6,8-tetrol_C10H8O4 + NADPH_C21H30N7O17P3 -> scytalone_C10H10O4 + NADP(+)_C21H28N7O17P3  (cytosol)

3. Scytalone dehydratase (r1887), EC 4.2.1.94
   scytalone_C10H10O4 -> naphthalene-1,3,8-triol_C10H8O3  (cytosol)
   Genes: ZY111007

4. Tetrahydroxynaphthalene reductase (r1888), EC 1.1.1.252
   NADPH_C21H30N7O17P3 + naphthalene-1,3,8-triol_C10H8O3 -> NADP(+)_C21H28N7O17P3 + vermelone_C10H10O3  (cytosol)

5. Dehydration and reduction (r1889)
   vermelone_C10H10O3 -> 1,8-DHN  (cytosol)

6. Polymerization reaction (r1890)
   1,8-DHN -> melanins  (cytosol)